# Gckr (glucokinase regulatory protein)

Organism: Mus musculus
Source: PhosphoSitePlus regulatory sites

Modified sites with a known effect (1):
- S481 phosphorylation: QKFQRELsTKWVLNT | function: molecular association, regulation | protein binding: HK1 (induced) | note: iinteraction with HK1 inhibits HK1 activity and glycolysis | PMID 34001623

Protein type: Inhibitor; Mitochondrial
UniProt: Q91X44
